Equation: hydrazine + 4 Fe(III)-[cytochrome c] = N2 + 4 Fe(II)-[cytochrome c] + 4 H(+)
Participants:
- hydrazine: CHEBI:15571; formula H4N2, charge 0; SMILES NN
- 4 x Fe(III)-[cytochrome c]: GENERIC:14399; reactive part Fe(3+) (CHEBI:29034)
- N2 [dinitrogen]: CHEBI:17997; formula N2, charge 0; SMILES N#N
- 4 x Fe(II)-[cytochrome c]: GENERIC:10350; reactive part Fe(2+) (CHEBI:29033)
- 4 x H(+) [hydron]: CHEBI:15378; formula H, charge 1; SMILES [H+]
Reaction SMILES (left to right): NN.[Fe+3].[Fe+3].[Fe+3].[Fe+3]>>N#N.[Fe+2].[Fe+2].[Fe+2].[Fe+2].[H+].[H+].[H+].[H+]
Status: approved, chemically balanced.

Enzymes curated in Swiss-Prot (1 proteins, 1 organisms):
- Kuenenia stuttgartiensis: kustc0694 (Q1PW30; experimental; PMID:21964329)

Literature: PMID:10820012, PMID:21964329, PMID:23210799, PMID:11404106

Enzyme classification: EC 1.7.2.8, hydrazine dehydrogenase
Gene Ontology function: GO:0140287 hydrazine dehydrogenase activity
Cross-references: MetaCyc 1.7.99.8-RXN; KEGG R07174
Rhea entry RHEA:23232.
